TLE3 (transducin-like enhancer of split 3 (E(sp1) homolog, Drosophila))
Signalling relations curated in SPIKE. Organism: Homo sapiens.

- Upstream: MYC inhibits (-) TLE3 by transcription regulation. MYC putative target genes [Zeller 2006, PMID 17093053]
- Interacts with: CUL4B (Y2H) [PMID 17145710]; NDRG1 (Y2H) [PMID 17145710]; TLE5 (Y2H) [PMID 17145710, 17353931]